Target: HACE1
Organism: Homo sapiens
Identifier: Q8IYU2
Protein name: E3 ubiquitin-protein ligase HACE1

Regulation collected from pathway and interaction resources:
- RAC1 (Ras-related C3 botulinum toxin substrate 1) acts on HACE1 [BioGRID, HINT, IntAct, REACH; PMID 23864022, 28317937, 37846480, 22036506, 22614015, 29362425, 30659265]
- PAK1 (Serine/threonine-protein kinase PAK 1) inhibits HACE1 [PhosphoSite, REACH, SIGNOR, Sparser, iPTMnet; PMID 29362425, 30622235]
- BIRC6+RPS27A complex activates HACE1 [SIGNOR; PMID 34199813]
- BIRC6+UBA52 complex activates HACE1 [SIGNOR; PMID 34199813]
- BIRC6+UBB complex activates HACE1 [SIGNOR; PMID 34199813]
- BIRC6+UBC complex activates HACE1 [SIGNOR; PMID 34199813]
- RPS27A+UBE2A complex activates HACE1 [SIGNOR; PMID 34199813]
- RPS27A+UBE2B complex activates HACE1 [SIGNOR; PMID 34199813]
- RPS27A+UBE2C complex activates HACE1 [SIGNOR; PMID 34199813]
- RPS27A+UBE2D1 complex activates HACE1 [SIGNOR; PMID 34199813]
- RPS27A+UBE2D2 complex activates HACE1 [SIGNOR; PMID 34199813]
- RPS27A+UBE2D3 complex activates HACE1 [SIGNOR; PMID 34199813]
- RPS27A+UBE2D4 complex activates HACE1 [SIGNOR; PMID 34199813]
- RPS27A+UBE2E1 complex activates HACE1 [SIGNOR; PMID 34199813]
- RPS27A+UBE2E2 complex activates HACE1 [SIGNOR; PMID 34199813]
- RPS27A+UBE2E3 complex activates HACE1 [SIGNOR; PMID 34199813]
- RPS27A+UBE2G1 complex activates HACE1 [SIGNOR; PMID 34199813]
- RPS27A+UBE2G2 complex activates HACE1 [SIGNOR; PMID 34199813]
- RPS27A+UBE2H complex activates HACE1 [SIGNOR; PMID 34199813]
- RPS27A+UBE2I complex activates HACE1 [SIGNOR; PMID 34199813]
- RPS27A+UBE2J1 complex activates HACE1 [SIGNOR; PMID 34199813]
- RPS27A+UBE2J2 complex activates HACE1 [SIGNOR; PMID 34199813]
- RPS27A+UBE2K complex activates HACE1 [SIGNOR; PMID 34199813]
- RPS27A+UBE2L3 complex activates HACE1 [SIGNOR; PMID 34199813]
- RPS27A+UBE2L5 complex activates HACE1 [SIGNOR; PMID 34199813]
- RPS27A+UBE2L6 complex activates HACE1 [SIGNOR; PMID 34199813]
- RPS27A+UBE2M complex activates HACE1 [SIGNOR; PMID 34199813]
- RPS27A+UBE2N complex activates HACE1 [SIGNOR; PMID 34199813]
- RPS27A+UBE2NL complex activates HACE1 [SIGNOR; PMID 34199813]
- RPS27A+UBE2Q1 complex activates HACE1 [SIGNOR; PMID 34199813]
- RPS27A+UBE2Q2 complex activates HACE1 [SIGNOR; PMID 34199813]
- RPS27A+UBE2R2 complex activates HACE1 [SIGNOR; PMID 34199813]
- RPS27A+UBE2S complex activates HACE1 [SIGNOR; PMID 34199813]
- RPS27A+UBE2T complex activates HACE1 [SIGNOR; PMID 34199813]
- RPS27A+UBE2U complex activates HACE1 [SIGNOR; PMID 34199813]
- RPS27A+UBE2V1 complex activates HACE1 [SIGNOR; PMID 34199813]
- RPS27A+UBE2V2 complex activates HACE1 [SIGNOR; PMID 34199813]
- RPS27A+UBE2W complex activates HACE1 [SIGNOR; PMID 34199813]
- RPS27A+UBE2Z complex activates HACE1 [SIGNOR; PMID 34199813]
- UBA52+UBE2A complex activates HACE1 [SIGNOR; PMID 34199813]
- UBA52+UBE2B complex activates HACE1 [SIGNOR; PMID 34199813]
- UBA52+UBE2C complex activates HACE1 [SIGNOR; PMID 34199813]
- UBA52+UBE2D1 complex activates HACE1 [SIGNOR; PMID 34199813]
- UBA52+UBE2D2 complex activates HACE1 [SIGNOR; PMID 34199813]
- UBA52+UBE2D3 complex activates HACE1 [SIGNOR; PMID 34199813]
- UBA52+UBE2D4 complex activates HACE1 [SIGNOR; PMID 34199813]
- UBA52+UBE2E1 complex activates HACE1 [SIGNOR; PMID 34199813]
- UBA52+UBE2E2 complex activates HACE1 [SIGNOR; PMID 34199813]
- UBA52+UBE2E3 complex activates HACE1 [SIGNOR; PMID 34199813]
- UBA52+UBE2G1 complex activates HACE1 [SIGNOR; PMID 34199813]
- UBA52+UBE2G2 complex activates HACE1 [SIGNOR; PMID 34199813]
- UBA52+UBE2H complex activates HACE1 [SIGNOR; PMID 34199813]
- UBA52+UBE2I complex activates HACE1 [SIGNOR; PMID 34199813]
- UBA52+UBE2J1 complex activates HACE1 [SIGNOR; PMID 34199813]
- UBA52+UBE2J2 complex activates HACE1 [SIGNOR; PMID 34199813]
- UBA52+UBE2K complex activates HACE1 [SIGNOR; PMID 34199813]
- UBA52+UBE2L3 complex activates HACE1 [SIGNOR; PMID 34199813]
- UBA52+UBE2L5 complex activates HACE1 [SIGNOR; PMID 34199813]
- UBA52+UBE2L6 complex activates HACE1 [SIGNOR; PMID 34199813]
- UBA52+UBE2M complex activates HACE1 [SIGNOR; PMID 34199813]
- UBA52+UBE2N complex activates HACE1 [SIGNOR; PMID 34199813]
- UBA52+UBE2NL complex activates HACE1 [SIGNOR; PMID 34199813]
- UBA52+UBE2Q1 complex activates HACE1 [SIGNOR; PMID 34199813]
- UBA52+UBE2Q2 complex activates HACE1 [SIGNOR; PMID 34199813]
- UBA52+UBE2R2 complex activates HACE1 [SIGNOR; PMID 34199813]
- UBA52+UBE2S complex activates HACE1 [SIGNOR; PMID 34199813]
- UBA52+UBE2T complex activates HACE1 [SIGNOR; PMID 34199813]
- UBA52+UBE2U complex activates HACE1 [SIGNOR; PMID 34199813]
- UBA52+UBE2V1 complex activates HACE1 [SIGNOR; PMID 34199813]
- UBA52+UBE2V2 complex activates HACE1 [SIGNOR; PMID 34199813]
- UBA52+UBE2W complex activates HACE1 [SIGNOR; PMID 34199813]
- UBA52+UBE2Z complex activates HACE1 [SIGNOR; PMID 34199813]
- UBB+UBE2A complex activates HACE1 [SIGNOR; PMID 34199813]
- UBB+UBE2B complex activates HACE1 [SIGNOR; PMID 34199813]
- UBB+UBE2C complex activates HACE1 [SIGNOR; PMID 34199813]
- UBB+UBE2D1 complex activates HACE1 [SIGNOR; PMID 34199813]
- UBB+UBE2D2 complex activates HACE1 [SIGNOR; PMID 34199813]
- UBB+UBE2D3 complex activates HACE1 [SIGNOR; PMID 34199813]
- UBB+UBE2D4 complex activates HACE1 [SIGNOR; PMID 34199813]
- UBB+UBE2E1 complex activates HACE1 [SIGNOR; PMID 34199813]
- UBB+UBE2E2 complex activates HACE1 [SIGNOR; PMID 34199813]
- UBB+UBE2E3 complex activates HACE1 [SIGNOR; PMID 34199813]
- UBB+UBE2G1 complex activates HACE1 [SIGNOR; PMID 34199813]
- UBB+UBE2G2 complex activates HACE1 [SIGNOR; PMID 34199813]
- UBB+UBE2H complex activates HACE1 [SIGNOR; PMID 34199813]
- UBB+UBE2I complex activates HACE1 [SIGNOR; PMID 34199813]
- UBB+UBE2J1 complex activates HACE1 [SIGNOR; PMID 34199813]
- UBB+UBE2J2 complex activates HACE1 [SIGNOR; PMID 34199813]
- UBB+UBE2K complex activates HACE1 [SIGNOR; PMID 34199813]
- UBB+UBE2L3 complex activates HACE1 [SIGNOR; PMID 34199813]
- UBB+UBE2L5 complex activates HACE1 [SIGNOR; PMID 34199813]
- UBB+UBE2L6 complex activates HACE1 [SIGNOR; PMID 34199813]
- UBB+UBE2M complex activates HACE1 [SIGNOR; PMID 34199813]
- UBB+UBE2N complex activates HACE1 [SIGNOR; PMID 34199813]
- UBB+UBE2NL complex activates HACE1 [SIGNOR; PMID 34199813]
- UBB+UBE2Q1 complex activates HACE1 [SIGNOR; PMID 34199813]
- UBB+UBE2Q2 complex activates HACE1 [SIGNOR; PMID 34199813]
- UBB+UBE2R2 complex activates HACE1 [SIGNOR; PMID 34199813]
- UBB+UBE2S complex activates HACE1 [SIGNOR; PMID 34199813]
- UBB+UBE2T complex activates HACE1 [SIGNOR; PMID 34199813]
- UBB+UBE2U complex activates HACE1 [SIGNOR; PMID 34199813]
- UBB+UBE2V1 complex activates HACE1 [SIGNOR; PMID 34199813]
- UBB+UBE2V2 complex activates HACE1 [SIGNOR; PMID 34199813]
- UBB+UBE2W complex activates HACE1 [SIGNOR; PMID 34199813]
- UBB+UBE2Z complex activates HACE1 [SIGNOR; PMID 34199813]
- UBC+UBE2A complex activates HACE1 [SIGNOR; PMID 34199813]
- UBC+UBE2B complex activates HACE1 [SIGNOR; PMID 34199813]
- UBC+UBE2C complex activates HACE1 [SIGNOR; PMID 34199813]
- UBC+UBE2D1 complex activates HACE1 [SIGNOR; PMID 34199813]
- UBC+UBE2D2 complex activates HACE1 [SIGNOR; PMID 34199813]
- UBC+UBE2D3 complex activates HACE1 [SIGNOR; PMID 34199813]
- UBC+UBE2D4 complex activates HACE1 [SIGNOR; PMID 34199813]
- UBC+UBE2E1 complex activates HACE1 [SIGNOR; PMID 34199813]
- UBC+UBE2E2 complex activates HACE1 [SIGNOR; PMID 34199813]
- UBC+UBE2E3 complex activates HACE1 [SIGNOR; PMID 34199813]
- UBC+UBE2G1 complex activates HACE1 [SIGNOR; PMID 34199813]
- UBC+UBE2G2 complex activates HACE1 [SIGNOR; PMID 34199813]
- UBC+UBE2H complex activates HACE1 [SIGNOR; PMID 34199813]
- UBC+UBE2I complex activates HACE1 [SIGNOR; PMID 34199813]
- UBC+UBE2J1 complex activates HACE1 [SIGNOR; PMID 34199813]
- UBC+UBE2J2 complex activates HACE1 [SIGNOR; PMID 34199813]
- UBC+UBE2K complex activates HACE1 [SIGNOR; PMID 34199813]
- UBC+UBE2L3 complex activates HACE1 [SIGNOR; PMID 34199813]
- UBC+UBE2L5 complex activates HACE1 [SIGNOR; PMID 34199813]
- UBC+UBE2L6 complex activates HACE1 [SIGNOR; PMID 34199813]
- UBC+UBE2M complex activates HACE1 [SIGNOR; PMID 34199813]
- UBC+UBE2N complex activates HACE1 [SIGNOR; PMID 34199813]
- UBC+UBE2NL complex activates HACE1 [SIGNOR; PMID 34199813]
- UBC+UBE2Q1 complex activates HACE1 [SIGNOR; PMID 34199813]
- UBC+UBE2Q2 complex activates HACE1 [SIGNOR; PMID 34199813]
- UBC+UBE2R2 complex activates HACE1 [SIGNOR; PMID 34199813]
- UBC+UBE2S complex activates HACE1 [SIGNOR; PMID 34199813]
- UBC+UBE2T complex activates HACE1 [SIGNOR; PMID 34199813]
- UBC+UBE2U complex activates HACE1 [SIGNOR; PMID 34199813]
- UBC+UBE2V1 complex activates HACE1 [SIGNOR; PMID 34199813]
- UBC+UBE2V2 complex activates HACE1 [SIGNOR; PMID 34199813]
- UBC+UBE2W complex activates HACE1 [SIGNOR; PMID 34199813]
- UBC+UBE2Z complex activates HACE1 [SIGNOR; PMID 34199813]
- Signalling regulators without a cited paper, each acts on HACE1: PAK2 [PhosphoSite]
- AR (Androgen receptor) regulates transcription of HACE1 [HTRIdb; PMID 20610535]
- FOXP3 (Forkhead box protein P3) regulates transcription of HACE1 [HTRIdb; PMID 20554955]
- hsa-miR-15a-5p targets the mRNA of HACE1 [miRecords; PMID 18362358]
- hsa-miR-16 targets the mRNA of HACE1 [miRecords; PMID 18362358]
- Phosphorylation at Ser385 by PAK1 [PhosphoSite, REACH, SIGNOR, Sparser; PMID 29362425, 30622235]; PAK2 [PhosphoSite]
- Binding partners, no direction known: RAB4A [BioGRID, HINT, HuRI; PMID 21988917]

Intercellular roles and location: intracellular